Organism: Mycolicibacterium smegmatis (Mycobacterium smegmatis)

Sub-pathway: D-glyceraldehyde 3-phosphate and glycerone phosphate from D-glucose
Step 2 of 4: Glucose-6-phosphate isomerase, gene pgi, UniProt P96803, EC 5.3.1.9
  alpha-D-glucose 6-phosphate = beta-D-fructose 6-phosphate [RHEA:11816]
  Location: Cytoplasm
  Evidence for the pathway: by sequence model

Pathway: glycolysis (carbohydrate degradation) in Mycolicibacterium smegmatis (Mycobacterium smegmatis).
